EC 1.3.99.1: succinate dehydrogenase (BRENDA)
Class: Oxidoreductases > Acting on the CH-CH group of donors > With unknown physiological acceptors

Bussmann, M.; Emer, D.; Hasenbein, S.; Degraf, S.; Eikmanns, B.J.; Bott, M. Transcriptional control of the succinate dehydrogenase operon sdhCAB of Corynebacterium glutamicum by the cAMP-dependent regulator GlxR and the LuxR-type regulator RamA (2009), J. Biotechnol., 143, 173-182.
Organisms: Corynebacterium glutamicum
Expression: down-regulated (transcriptional regulation: the cAMP-dependent regulator GlxR functions as a repressor sdhCAB operon expression); up-regulated (transcriptional regulation: the regulator of acetate metabolism RamAas functions an activator of sdhCAB operon expression, whereas RamB has no obvious influence)

Popov, V.N.; Eprintsev, A.T.; Fedorin, D.N.; Igamberdiev, A.U. Succinate dehydrogenase in Arabidopsis thaliana is regulated by light via phytochrome A (2010), FEBS Lett., 584, 199-202.
Organisms: Arabidopsis thaliana
Function: metabolism (phytochrome A participates in the regulation of mitochondrial respiration through effect on SDH expression. White or red light are down-regulating factors for the mRNA content of the sdh1-2 and sdh2-3 genes and SDH catalytic activity both in wild-type plants and in the mutant deficient in the phytochrome B gene, but not in the mutant deficient in the phytochrome A gene, while the far red light of 730 nm reverses the red light effect); physiological function (SDH is located in the inner membrane of mitochondria and its activity is connected with the operation of the electron transport chain, where it functions as a succinate:ubiquinone reductase, EC 1.3.5.1)
Expression: down-regulated (white or red light are down-regulating factors for the mRNA content of the sdh1-2 and sdh2-3 genes and SDH catalytic activity both in wild-type plants and in the mutant deficient in the phytochrome B gene, but not in the mutant deficient in the phytochrome A gene, while the far red light of 730 nm reverses the red light effect)

Armstrong, C.; Staples, J.F. The role of succinate dehydrogenase and oxaloacetate in metabolic suppression during hibernation and arousal (2010), J. Comp. Physiol. B, 180, 775-783.
Organisms: Ictidomys tridecemlineatus
Function: metabolism (SDH inhibition plays a role in metabolic suppression during hibernation and topor, overview. Oxaloacetate reversibly inhibits SDH in torpor, but cannot fully account for the drastic metabolic suppression observed during this hibernation phase. During arousal from the torpor phase of hibernation this suppression is reversed and metabolic rates rise dramatically); physiological function (SDH catalyzes the oxidation of succinate to fumarate in the matrix of the mitochondrion, donating electrons to ubiquinone that subsequently enter into the electron transport chain)

Rutter, J.; Winge, D.R.; Schiffman, J.D. Succinate dehydrogenase - Assembly, regulation and role in human disease (2010), Mitochondrion, 10, 393-401.
Organisms: Homo sapiens
Function: the catalytic core Sdh1 and Sdh2 subunits contain the redox cofactors that participate in electron transfer to ubiquinone. Sdh1 contains the covalently bound FAD cofactor and the binding site for succinate. Sdh2 contains the three Fe-S centers that mediate electron transfer to ubiquinone in the complex of succinate-ubiquinone dehydrogenase, EC 1.3.5.1, regulation of SDH, overview. The Leigh syndrome, also known as subacute necrotizing encephalomyelopathy, is an early-onset progressive neurodegenerative disorder, associated with impaired SDH activity due to mutations, e.g. G555E, mechanism of the disease, overview. Mutations in SDHB,-C, and -D are asscoiated with tumor formation, overview

Zhang, Y.J.; Li, J.; Zhao, W.; Zhou, M.G. A single amino acid substitution in the SdhB protein of succinate dehydrogenase determines resistance to amicarthiazol in Xanthomonas oryzae pv. oryzae (2010), Pest Manag. Sci., 66, 627-633.
Organisms: Xanthomonas oryzae pv. oryzae
Function: succinate dehydrogenase forms the peripheral part of the Succinate-ubiquinone oxidoreductase, EC 1.3.5.1, and is composed of a flavoprotein, SdhA, and an iron-sulfur protein, SdhB

Kano, S.; Akagi, K.; Kanematsu, S.; Morinaga, T. Cloning and characterization of the gene for the iron-sulfur subunit of succinate dehydrogenase from the violet root rot fungus, Helicobasidium mompa (2012), J. Basic Microbiol., 52, 132-140.
Organisms: Helicobasidium mompa
Function: the I subunit contains three well-conserved cysteine-rich clusters associated with the iron-sulfur centers involved in electron transport

Huang, S.; Millar, A. Sequence diversity and conservation in factors influencing succinate dehydrogenase flavinylation (2013), Plant Signal. Behav., 8, e22815.
Organisms: Arabidopsis thaliana
Function: protein SDHA F2 factor is needed for assembly and activity of SDH and also for normal root elongation, sequence diversity and conservation of SDHA F2 across kingdoms, phylogenetic analysis, overview